Folate biosynthesis in an unnamed organism
Subsystem of iRhto1108C (BioModels MODEL2408140001), a genome-scale metabolic model of an unnamed organism. It holds 15 reactions and 9 genes.
The model assigns no subsystems; reactions are grouped by the KEGG pathway of their KEGG reaction, so a group may be only a fragment of its pathway.

1. 4-amino-4-deoxychorismate synthase (ADCS_c), EC 2.6.1.85
   chorismate + L-glutamine => 4-amino-4-deoxychorismate + L-glutamate  (cytoplasm)
   Genes: ABZ1 [rt5301]

2. 4-aminobenzoate synthase (ADCL_c), EC 4.1.3.38
   4-amino-4-deoxychorismate => 4-aminobenzoate + H+ + pyruvate  (cytoplasm)
   Genes: ABZ2 [rt4108]

3. dihydrofolate synthase (DHFS_1_c), EC 6.3.2.17
   ATP + 7,8-dihydropteroate + L-glutamate => ADP + dihydrofolic acid + H+ + phosphate  (cytoplasm)
   Genes: FOL3 [rt2092]

4. dihydrofolate reductase (DHFRi_c), EC 1.5.1.3
   dihydrofolic acid + H+ + NADPH => NADP(+) + THF  (cytoplasm)
   Genes: DFR1 [rt3791]

5. tetrahydrofolate:L-glutamate gamma-ligase (ADP-forming) (THFGLUS_c), EC 6.3.2.17
   ATP + L-glutamate + THF <=> ADP + H+ + phosphate + 5,6,7,8-tetrahydrofolyl-L-glutamic acid  (cytoplasm)
   Genes: MET7 [rt6435]

6. alkaline phosphatase (dihydroneopterin) (AKP1_c), EC 3.1.3.1
   7,8-dihydroneopterin 3'-triphosphate + 3 H2O => 7,8-dihydroneopterin + 2 H+ + 3 phosphate  (cytoplasm)
   Genes: PHO8 [rt5041] or rt3253

7. dihydroneopterin aldolase (DHNPA2i_m), EC 4.1.2.25
   7,8-dihydroneopterin => 2-amino-6-(hydroxymethyl)-7,8-dihydropteridin-4-ol + glycolaldehyde  (mitochondrion)
   Genes: FOL1 [rt6009]

8. 2-amino-4-hydroxy-6-hydroxymethyldihydropteridine diphosphokinase (HPPK2_m), EC 2.7.6.3
   2-amino-6-(hydroxymethyl)-7,8-dihydropteridin-4-ol + ATP => (2-amino-4-hydroxy-7,8-dihydropteridin-6-yl)methyl trihydrogen diphosphate + AMP + H+  (mitochondrion)
   Genes: FOL1 [rt6009]

9. dihydropteroate synthase (FOLD3_m), EC 2.5.1.15
   (2-amino-4-hydroxy-7,8-dihydropteridin-6-yl)methyl trihydrogen diphosphate + 4-aminobenzoate => 7,8-dihydropteroate + diphosphate  (mitochondrion)
   Genes: FOL1 [rt6009]

10. dihydropteroate synthase (DHPTS_m), EC 2.5.1.15
   4-aminobenzoate + 2-amino-6-(hydroxymethyl)-7,8-dihydropteridin-4-ol => 7,8-dihydropteroate + H2O  (mitochondrion)
   Genes: FOL1 [rt6009]

11. dihydroneopterin triphosphate pyrophosphatase (DNTPPA_c), EC 3.6.1.67
   7,8-dihydroneopterin 3'-triphosphate + H2O => 7,8-dihydroneopterin 3'-phosphate + H+ + diphosphate  (cytoplasm)
   Genes: unknown gene

12. dihydroneopterin monophosphate dephosphorylase (DNMPPA_c), EC 3.6.1.-
   7,8-dihydroneopterin 3'-phosphate + H2O => 7,8-dihydroneopterin + phosphate  (cytoplasm)
   Genes: GET3 [rt6247]

13. Folate reductase (FOLR_c), EC 1.5.1.3
   folate + H+ + NADPH => dihydrofolic acid + NADP(+)  (cytoplasm)
   Genes: DFR1 [rt3791]

14. Folate reductase (FOLR_m), EC 1.5.1.3
   folate + H+ + NADPH => dihydrofolic acid + NADP(+)  (mitochondrion)
   Genes: DFR1 [rt3791]

15. dihydrofolate reductase (DHFRi_m), EC 1.5.1.3
   dihydrofolic acid + H+ + NADPH => NADP(+) + THF  (mitochondrion)
   Genes: DFR1 [rt3791]

Genes: FOL1, ABZ1, ABZ2, PHO8, rt3253, DFR1, FOL3, GET3, MET7